Organism: Homo sapiens
Source: DisGeNet, disease

Members (2):
APP, SORL1

Category: ALZHEIMER DISEASE, FAMILIAL, 1